lactyl-(2)-diphospho-(5')-guanosine (cpd15889) in ModelSEED biochemistry

formula C13H16N5O13P2, charge -3, mass 512.0; SMILES C[C@H](OP(=O)([O-])OP(=O)([O-])OC[C@H]1O[C@@H](n2cnc3c(=O)[nH]c(N)nc32)[C@H](O)[C@@H]1O)C(=O)[O-]; InChIKey JAIRGSHHKMPRGE-LJRSMJOYSA-K

Synonyms: (2S)-lactyl-2-diphospho-5'-guanosine; (2S)-Lactyl-2-diphospho-5'-guanosine; (2S)-lactyl-2-diphospho-5'-guanosine trianion; (2S)-lactyl-2-diphospho-5'-guanosine(3-); (S)-lactyl-2-diphospho-5'-guanosine trianion; (S)-lactyl-2-diphospho-5'-guanosine(3-); 5'-O-[({[(1S)-1-carboxylatoethoxy]phosphinato}oxy)phosphinato]guanosine; L-lactyl-2-diphospho-5'-guanosine

KEGG C19155; MetaCyc CPD-7601; ChEBI 59435; BiGG lppg

Formed in:
- GTP + H+ + 2-phospho-L-lactate <=> PPi + lactyl-(2)-diphospho-(5')-guanosine (rxn10567)
- GTP + H+ + (2S)-2-Phospholactate <=> PPi + lactyl-(2)-diphospho-(5')-guanosine (rxn16234, EC 2.7.7.68)
- GTP + H+ + (2S)-2-phospholactate <=> PPi + lactyl-(2)-diphospho-(5')-guanosine (rxn24596, EC 2.7.7.68)
Consumed in:
- 7,8-didemethyl-8-hydroxy-5-deazariboflavin + lactyl-(2)-diphospho-(5')-guanosine <=> H+ + GMP + coenzyme ferredoxin 420-0 (rxn10566)
- 7,8-didemethyl-8-hydroxy-5-deazariboflavin + lactyl-(2)-diphospho-(5')-guanosine <=> H+ + GMP + Coenzyme F420-0 (rxn16235, EC 2.7.8.28)